Relations of Homo sapiens CHROMR in Comparative Toxicogenomics Database, through Pathway Commons

CHROMR is affected by methylparaben [PMID 31745603]; sodium arsenite [PMID 34032870].